Relations of Homo sapiens PAK6 in PhosphoSitePlus, through Pathway Commons

PAK6 controls phosphorylation of AR [PMID 14573606, 18511414, 23132866, 27902483]; CTBP1 [PMID 12872159, 18184656, 23186163, 23291169, 27251275]; CTBP2 [PMID 18184656, 27251275]; ITGB1BP1 [PMID 32005669]; LIMK1 [PMID 10559936, 10652353, 11784854, 15660133, 16219803, 16641196 and 16 more]; MDM2 [PMID 11504915, 11715018, 11923280, 11960368, 15001356, 18359851 and 7 more]; PACSIN1 [PMID 23918399, 24204982].
PAK6 has its phosphorylation controlled by MAP2K6 [PMID 15550393]; MAPK14 [PMID 15550393, 23312004, 24719451]; PRKACA [PMID 24130878, 24667141, 24719451, 27251275, 35969127].